Organism: Homo sapiens
Source: DisGeNet, disease

Members (3):
- ETFA, ETFB, ETFDH

Category: GLUTARIC ACIDEMIA IIC